Scheme summarizing the inhibition of cisplatin-induced nephrotoxicity by maltol via the down-regulation of AMPK through PI3K/Akt pathway
The protective effects of maltol on cisplatin-induced nephrotoxicity through the AMPK-mediated PI3K/Akt and p53 signaling pathways. Xiao-jie Mi, et al. Sci Rep. 2018;8:15922. PMC6206039, F7

Possible Homo sapiens genes, matched automatically to the figure's text: TNF, BAX, CASP3, CASP9, MTOR, FADD, TRADD, TRAF2
